Probable Xaa-Pro aminopeptidase PEPP (gene PEPP, UniProt C4JF09, HMDBP14080); also called Aminoacylproline aminopeptidase, Prolidase

Organism: Uncinocarpus reesii 1704
EC: 3.4.11.9
Specific function: Catalyzes the removal of a penultimate prolyl residue from the N-termini of peptides.
Domains: AMP_N (PF05195), Peptidase_M24 (PF00557)

Associated metabolites
Prolyl; Tripeptide

Gene Ontology
Molecular function: manganese ion binding; metalloaminopeptidase activity

References
PMID 19717792